Reaction: 2-oxosuccinamate + an L-alpha-amino acid = L-asparagine + 2-Oxo acid
Not balanced or not checked.

The same reaction in each source database:
- ModelSEED: L-Asparagine + 2-Oxo acid = 2-Oxosuccinamate + L-Amino acid

Names: L-Asparagine:2-oxo-acid aminotransferase; R01346; asparagine--oxo-acid transaminase
EC numbers: 2.6.1.14 (asparagine--oxo-acid transaminase)
Source identifiers: ModelSEED rxn05984
MetaNetX MNXR147260
